Organism: Homo sapiens

Regulation collected from pathway and interaction resources:
- CXADR (Coxsackievirus and adenovirus receptor) acts on [this gene product] [Baccin2019, Cellinker, KEGG, Lit-BM-17, Wojtowicz2020, connectomeDB2020; PMID 15800062, 32822567, 21982860]
- BTN1A1 (Butyrophilin subfamily 1 member A1) acts on [this gene product] [Cellinker, Wojtowicz2020; PMID 32822567]
- CD320 (CD320 antigen) acts on [this gene product] [CellPhoneDB, Cellinker; PMID 32589946]
- CLMP (CXADR-like membrane protein) acts on [this gene product] [Cellinker; PMID 32589946]
- FCRL4 (Fc receptor-like protein 4) acts on [this gene product] [Cellinker; PMID 32589946]
- [this gene product] ([this gene product]) acts on [this gene product] [Cellinker; PMID 12869515]
- Signalling regulators without a cited paper, each activates [this gene product]: ITGA4, ITGB1 [Wang]
- FOXP3 (Forkhead box protein P3) regulates transcription of [this gene product] [HTRIdb; PMID 20554955]

Intercellular roles and location: adhesion, cell adhesion, cell surface, cell surface ligand, intracellular, ligand, plasma membrane, plasma membrane transmembrane, receptor, tight junction, transmembrane, transmembrane predicted

Target: JAML
Identifier: Q86YT9
Protein name: Junctional adhesion molecule-like